HSCB (HscB iron-sulfur cluster co-chaperone homolog (E. coli))
Signalling relations curated in SPIKE. Organism: Homo sapiens.

- Interacts with: BBS1 (Y2H) [PMID 18000879]